GMP biosynthesis in Helicobacter hepaticus (strain ATCC 51449 / 3B1)

Class: Purine metabolism

Sub-pathway: GMP from XMP (L-Gln route)
Step 1 of 1: Probable GMP synthase [glutamine-hydrolyzing], gene guaA (HH_1444), UniProt Q7VG78, EC 6.3.5.2
  XMP + L-glutamine + ATP + H2O = GMP + L-glutamate + AMP + diphosphate + 2 H(+) [RHEA:11680]
